UDP-alpha-D-xylose biosynthesis in Arabidopsis thaliana (Mouse-ear cress)

Class: Nucleotide-sugar biosynthesis

Sub-pathway: UDP-alpha-D-xylose from UDP-alpha-D-glucuronate
Step 1 of 1: UDP-glucuronic acid decarboxylase 1, gene UXS1 (At3g53520), UniProt Q8VZC0, EC 4.1.1.35
  UDP-alpha-D-glucuronate + H(+) => UDP-alpha-D-xylose + CO2 [RHEA:23916] PMID:12481102
  Cofactors: NAD(+)
  Location: Golgi apparatus, Golgi stack membrane; Single-pass type II membrane protein
  Function: Catalyzes the NAD-dependent decarboxylation of UDP-glucuronic acid to UDP-xylose. Necessary for the biosynthesis of the core tetrasaccharide in glycosaminoglycan biosynthesis.
  Evidence for the pathway: experimental (PMID:12481102)
Step 1 of 1: UDP-glucuronic acid decarboxylase 2, gene UXS2 (At3g62830), UniProt Q9LZI2, EC 4.1.1.35
  UDP-alpha-D-glucuronate + H(+) => UDP-alpha-D-xylose + CO2 [RHEA:23916] PMID:15655675
  Cofactors: NAD(+)
  Location: Golgi apparatus, Golgi stack membrane; Single-pass type II membrane protein
  Function: Catalyzes the NAD-dependent decarboxylation of UDP-glucuronic acid to UDP-xylose. Necessary for the biosynthesis of the core tetrasaccharide in glycosaminoglycan biosynthesis.
  Evidence for the pathway: curator inference (PMID:15655675)
Step 1 of 1: UDP-glucuronic acid decarboxylase 3, gene UXS3 (At5g59290), UniProt Q9FIE8, EC 4.1.1.35
  UDP-alpha-D-glucuronate + H(+) = UDP-alpha-D-xylose + CO2 [RHEA:23916]
  Cofactors: NAD(+)
  Location: Cytoplasm
Step 1 of 1: UDP-glucuronic acid decarboxylase 4, gene UXS4 (At2g47650), UniProt Q8S8T4, EC 4.1.1.35
  UDP-alpha-D-glucuronate + H(+) = UDP-alpha-D-xylose + CO2 [RHEA:23916]
  Cofactors: NAD(+)
  Location: Golgi apparatus, Golgi stack membrane; Single-pass type II membrane protein
  Function: Catalyzes the NAD-dependent decarboxylation of UDP-glucuronic acid to UDP-xylose. Necessary for the biosynthesis of the core tetrasaccharide in glycosaminoglycan biosynthesis (By similarity).
Step 1 of 1: UDP-glucuronic acid decarboxylase 5, gene UXS5 (At3g46440), UniProt Q9SN95, EC 4.1.1.35
  UDP-alpha-D-glucuronate + H(+) = UDP-alpha-D-xylose + CO2 [RHEA:23916]
  Cofactors: NAD(+)
  Location: Cytoplasm
  Function: Catalyzes the NAD-dependent decarboxylation of UDP-glucuronic acid to UDP-xylose. Necessary for the biosynthesis of the core tetrasaccharide in glycosaminoglycan biosynthesis (By similarity).
Step 1 of 1: UDP-glucuronic acid decarboxylase 6, gene UXS6 (At2g28760), UniProt Q9ZV36, EC 4.1.1.35
  UDP-alpha-D-glucuronate + H(+) = UDP-alpha-D-xylose + CO2 [RHEA:23916]
  Cofactors: NAD(+)
  Location: Cytoplasm
  Function: Catalyzes the NAD-dependent decarboxylation of UDP-glucuronic acid to UDP-xylose. Necessary for the biosynthesis of the core tetrasaccharide in glycosaminoglycan biosynthesis (By similarity).
